Pre-NOTCH Processing in Golgi

Organism: Homo sapiens
Source: Reactome R-HSA-1912420

Part of: Pre-NOTCH Expression and Processing

NOTCH undergoes final posttranslational processing in the Golgi apparatus (Lardelli et al. 1994, Blaumueller et al. 1997, Weinmaster et al. 1991, Weinmaster et al. 1992, Uyttendaele et al. 1996). Movement of NOTCH precursors from the endoplasmic reticulum to Golgi is controlled by SEL1L protein, a homolog of C. elegans sel-1. SEL1L localizes to the endoplasmic reticulum membrane and prevents translocation of misfolded proteins, therefore serving as a quality control check (Li et al. 2010, Sundaram et al. 1993, Francisco et al. 2010). Similarly, C. elegans sel-9 and its mammalian homolog TMED2 are Golgi membrane proteins that participate in quality control of proteins transported from Golgi to the plasma membrane. Translocation of a mutant C. elegans NOTCH homolog lin-12 from the Golgi to the plasma membrane is negatively regulated by sel-9 (Wen et al. 1999). A GTPase RAB6 positively controls NOTCH trafficking through Golgi (Purcell et al. 1999).
Processing of mammalian NOTCH precursors in the Golgi typically involves the cleavage by FURIN convertase. Pre-NOTCH is a ~300 kDa protein, and cleavage by FURIN produces two fragments with approximate sizes of 110 kDa and 180 kDa. The 110 kDa fragment contains the transmembrane and intracellular domains of NOTCH and is known as NTM or NTMICD. The 189 kDa fragment contains NOTCH extracellular sequence and is known as NEC or NECD. The NTM and NEC fragments heterodimerize (Blaumueller et al. 1997, Logeat et al. 1998, Chan et al. 1998) and are held together by disulfide bonds and calcium ions (Rand et al. 2000, Gordon et al. 2009).
An optional step in Pre-NOTCH processing in the Golgi is modification by fringe enzymes. Fringe enzymes are glycosyl transferases that initiate elongation of O-linked fucose on fucosylated peptides by addition of a beta 1,3 N-acetylglucosaminyl group, resulting in formation of disaccharide chains on NOTCH EGF repeats (GlcNAc-bet1,3-fucitol). Three fringe enzymes are known in mammals: LFNG (lunatic fringe), MFNG (manic fringe) and RFNG (radical fringe). LFNG shows the highest catalytic activity in modifying NOTCH (Bruckner et al. 2000, Moloney et al. 2000). Fringe-created disaccharide chains on NOTCH EGF repeats are further extended by B4GALT1 (beta-1,4-galactosyltransferase 1), which adds galactose to the N-acetylglucosaminyl group, resulting in formation of trisaccharide Gal-beta1,4-GlcNAc-beta1,3-fucitol chains (Moloney et al. 2000, Chen et al. 2001). Formation of trisaccharide chains is the minimum requirement for fringe-mediated modulation of NOTCH signaling, although fringe-modified NOTCH expressed on the cell surface predominantly contains tetrasaccharide chains on EGF repeats. The tetrasaccharide chains are formed by sialyltransferase(s) that add sialic acid to galactose, resulting in formation of Sia-alpha2,3-Gal-beta1,4-GlcNAc-beta1,3-fucitol (Moloney et al. 2000). Three known Golgi membrane sialyltransferases could be performing this function: ST3GAL3, ST3GAL4 and ST3GAL6 (Harduin-Lepers et al. 2001). The modification of NOTCH by fringe enzymes modulates NOTCH-signaling by increasing the affinity of NOTCH receptors for delta-like ligands, DLL1 and DLL4, while decreasing affinity for jagged ligands, JAG1 and JAG2.
References, PMID: 8293978, 1764995, 10935626, 10669757, 10935637, 20170518, 9727485, 9653148, 10459009, 10366590, 9187150, 11135303, 1295745, 11707585, 19701457, 20197277, 8681805, 7918097, 9244302

Steps in order:

Step 1. Transport of NOTCH precursor to Golgi
NOTCH receptor precursors (Pre-NOTCH) traffic from the endoplasmic reticulum to the Golgi. Endoplasmic reticulum calcium ATPases are required for maintenance of high levels of calcium and positively regulate NOTCH trafficking, perhaps by ensuring proper NOTCH folding. Exit of NOTCH precursors from the endoplasmic reticulum is negatively regulated by SEL1L (Li et al. 2010, Sundaram et al. 1993), an endoplasmic reticulum membrane protein that is part of the ERAD (endoplasmic reticulum associated degradation) system, which performs quality control and triggers degradation of misfolded proteins (Francisco et al. 2010). NOTCH trafficking through the Golgi and trans-Golgi network is positively regulated by RAB6, a Golgi membrane GTPase. Endoplasmic reticulum calcium ATPases are required for maintenance of high levels of calcium and positively regulate NOTCH trafficking, perhaps by ensuring proper NOTCH folding.
Equation: Glucosylated and fucosylated pre-NOTCH [endoplasmic reticulum membrane] -> Glc,Fuc-Pre-NOTCH [Golgi membrane]
Activators (+): ATP2A1-3 [endoplasmic reticulum membrane] | RAB6A [Golgi membrane]
Negative regulators: SEL1L [endoplasmic reticulum membrane]
Where:
  Glucosylated and fucosylated pre-NOTCH = any of Glc,Fuc-Pre-NOTCH1 {O-fucosyl-L-threonine at 73, O-fucosyl-L-threonine at 116, O-fucosyl-L-threonine at 194, O-fucosyl-L-threonine at 232, O-fucosyl-L-threonine at 311, O-fucosyl-L-threonine at 349, O-fucosyl-L-threonine at 466, O-fucosyl-L-threonine at 617, O-fucosyl-L-threonine at 692, O-fucosyl-L-threonine at 767, O-fucosyl-L-threonine at 805, O-fucosyl-L-serine at 883, O-fucosyl-L-serine at 921, O-fucosyl-L-threonine at 997, O-fucosyl-L-threonine at 1035, O-fucosyl-L-threonine at 1159, O-fucosyl-L-threonine at 1197, O-fucosyl-L-threonine at 1243, O-fucosyl-L-threonine at 1321, O-fucosyl-L-threonine at 1362, O-fucosyl-L-threonine at 1402, O-glucosyl-L-serine at 146, O-glucosyl-L-serine at 378, O-glucosyl-L-serine at 458, O-glucosyl-L-serine at 496, O-glucosyl-L-serine at 534, O-glucosyl-L-serine at 609, O-glucosyl-L-serine at 647, O-glucosyl-L-serine at 722, O-glucosyl-L-serine at 759, O-glucosyl-L-serine at 797, O-glucosyl-L-serine at 1027, O-glucosyl-L-serine at 1065, O-glucosyl-L-serine at 1189, O-glucosyl-L-serine at 1273}, Glc,Fuc-Pre-NOTCH2, Glc,Fuc-Pre-NOTCH3, Glc,Fuc-Pre-NOTCH4
  Glc,Fuc-Pre-NOTCH2: with O-fucosyl-L-threonine at 78, O-fucosyl-L-threonine at 120, O-fucosyl-L-threonine at 158, O-fucosyl-L-threonine at 197, O-fucosyl-L-threonine at 235, O-fucosyl-L-threonine at 314, O-fucosyl-L-threonine at 352, O-fucosyl-L-threonine at 470, O-fucosyl-L-threonine at 696, O-fucosyl-L-threonine at 771, O-fucosyl-L-threonine at 809, O-fucosyl-L-serine at 925, O-fucosyl-L-threonine at 963, O-fucosyl-L-threonine at 1001, O-fucosyl-L-threonine at 1039, O-fucosyl-L-threonine at 1077, O-fucosyl-L-threonine at 1163, O-fucosyl-L-threonine at 1201, O-fucosyl-L-threonine at 1318, O-glucosyl-L-serine at 150, O-glucosyl-L-serine at 381, O-glucosyl-L-serine at 462, O-glucosyl-L-serine at 500, O-glucosyl-L-serine at 538, O-glucosyl-L-serine at 613, O-glucosyl-L-serine at 651, O-glucosyl-L-serine at 688, O-glucosyl-L-serine at 726, O-glucosyl-L-serine at 763, O-glucosyl-L-serine at 801, O-glucosyl-L-serine at 879, O-glucosyl-L-serine at 955, O-glucosyl-L-serine at 1031, O-glucosyl-L-serine at 1155, O-glucosyl-L-serine at 1270
  Glc,Fuc-Pre-NOTCH3: with O-fucosyl-L-threonine at 173, O-fucosyl-L-threonine at 211, O-fucosyl-L-threonine at 250, O-fucosyl-L-threonine at 290, O-fucosyl-L-threonine at 328, O-fucosyl-L-threonine at 445, O-fucosyl-L-serine at 671, O-fucosyl-L-threonine at 748, O-fucosyl-L-serine at 863, O-fucosyl-L-threonine at 938, O-fucosyl-L-threonine at 1098, O-fucosyl-L-serine at 1136, O-fucosyl-L-threonine at 1181, O-fucosyl-L-serine at 1349, O-glucosyl-L-serine at 84, O-glucosyl-L-serine at 125, O-glucosyl-L-serine at 357, O-glucosyl-L-serine at 437, O-glucosyl-L-serine at 475, O-glucosyl-L-serine at 513, O-glucosyl-L-serine at 588, O-glucosyl-L-serine at 626, O-glucosyl-L-serine at 663, O-glucosyl-L-serine at 740, O-glucosyl-L-serine at 893, O-glucosyl-L-serine at 968, O-glucosyl-L-serine at 1128, O-glucosyl-L-serine at 1252
  Glc,Fuc-Pre-NOTCH4: with O-fucosyl-L-threonine at 40, O-fucosyl-L-serine at 79, O-fucosyl-L-serine at 210, O-fucosyl-L-threonine at 248, O-fucosyl-L-threonine at 290, O-fucosyl-L-threonine at 331, O-fucosyl-L-threonine at 369, O-fucosyl-L-serine at 451, O-fucosyl-L-threonine at 489, O-fucosyl-L-serine at 603, O-fucosyl-L-threonine at 705, O-fucosyl-L-serine at 743, O-fucosyl-L-threonine at 781, O-fucosyl-L-threonine at 820, O-fucosyl-L-threonine at 944, O-fucosyl-L-threonine at 982, O-fucosyl-L-threonine at 1060, O-fucosyl-L-serine at 1145, O-glucosyl-L-serine at 481, O-glucosyl-L-serine at 519, O-glucosyl-L-serine at 557, O-glucosyl-L-serine at 595, O-glucosyl-L-serine at 697, O-glucosyl-L-serine at 735, O-glucosyl-L-serine at 974, O-glucosyl-L-serine at 1052
  Glc,Fuc-Pre-NOTCH = any of Glc,Fuc-Pre-NOTCH1 {O-fucosyl-L-threonine at 73, O-fucosyl-L-threonine at 116, O-fucosyl-L-threonine at 232, O-fucosyl-L-threonine at 311, O-fucosyl-L-threonine at 349, O-fucosyl-L-threonine at 466, O-fucosyl-L-threonine at 617, O-fucosyl-L-threonine at 692, O-fucosyl-L-threonine at 767, O-fucosyl-L-threonine at 805, O-fucosyl-L-serine at 883, O-fucosyl-L-serine at 921, O-fucosyl-L-threonine at 997, O-fucosyl-L-threonine at 1035, O-fucosyl-L-threonine at 1159, O-fucosyl-L-threonine at 1197, O-fucosyl-L-threonine at 1243, O-fucosyl-L-threonine at 1362, O-fucosyl-L-threonine at 1402, O-glucosyl-L-serine at 146, O-glucosyl-L-serine at 378, O-glucosyl-L-serine at 458, O-glucosyl-L-serine at 496, O-glucosyl-L-serine at 534, O-glucosyl-L-serine at 609, O-glucosyl-L-serine at 647, O-glucosyl-L-serine at 722, O-glucosyl-L-serine at 759, O-glucosyl-L-serine at 797, O-glucosyl-L-serine at 1027, O-glucosyl-L-serine at 1065, O-glucosyl-L-serine at 1189, O-glucosyl-L-serine at 1273}, Glc,Fuc-Pre-NOTCH2, Glc,Fuc-Pre-NOTCH3, Glc,Fuc-Pre-NOTCH4
  ATP2A1-3 = any of ATP2A1, ATP2A2, ATP2A3
References, PMID: 8293978, 1764995, 10459009, 10545110, 1295745, 20197277, 8681805, 7918097, 9244302, 20170518
Follows, from another pathway: Glucosylation of Pre-NOTCH by POGLUT1 (in Pre-NOTCH Processing in the Endoplasmic Reticulum)
Leads to: step 7, step 2

Step 2. Glycosylation of Pre-NOTCH by FRINGE
The Fringe family (CAZy family GT31) of glycosyltransferases in mammals includes LFNG (lunatic fringe; MIM:602576), MFNG (manic fringe; MIM:602577) and RFNG (radical fringe; MIM:602578). Fringe enzymes function in the Golgi apparatus where they initiate the elongation of O-linked fucose on fucosylated peptides by the addition of a beta-1,3-N-acetylglucosaminyl group (GlcNAc) (Moloney et al. 2000). Fringe enzymes elongate conserved O fucosyl residues conjugated to EGF repeats of NOTCH, modulating NOTCH activity (Cohen et al. 1997, Johnston et al. 1997) by decreasing the affinity of NOTCH extracellular domain for JAG ligands (Bruckner et al. 2000). In developing mouse thymocytes, Lfng enhances Notch1 activation by Dll4, resulting in prolonged Notch1 signaling that promotes self-renewal of TCR-beta-expressing progenitors (Yuan et al. 2011). Since the exact preference, if any, of fringe enzymes for NOTCH O-fucose sites is not known, the extension of an O-fucosyl residue at an unknown protein position is shown.
Equation: UDP-GlcNAc [Golgi lumen] + Glc,Fuc-Pre-NOTCH [Golgi membrane] -> Glc,GlcNAc-Fuc-Pre-NOTCH [Golgi membrane] + UDP [Golgi lumen]
Catalysed by: Fringe family [Golgi membrane], O-fucosylpeptide 3-beta-N-acetylglucosaminyltransferase activity (EC 2.4.1.222)
Where:
  UDP-GlcNAc = UDP-N-acetyl-alpha-D-glucosamine(2-)
  Glc,GlcNAc-Fuc-Pre-NOTCH = any of Glc,GlcNAc-Fuc-Pre-NOTCH1, Glc,GlcNAc-Fuc-Pre-NOTCH2, Glc,GlcNAc-Fuc-Pre-NOTCH3, Glc,GlcNAc-Fuc-Pre-NOTCH4
  Glc,GlcNAc-Fuc-Pre-NOTCH1: with O-fucosyl-L-threonine at 73, O-fucosyl-L-threonine at 116, O-fucosyl-L-threonine at 232, O-fucosyl-L-threonine at 311, O-fucosyl-L-threonine at 349, O-fucosyl-L-threonine at 466, O-fucosyl-L-threonine at 617, O-fucosyl-L-threonine at 692, O-fucosyl-L-threonine at 767, O-fucosyl-L-threonine at 805, O-fucosyl-L-serine at 883, O-fucosyl-L-serine at 921, O-fucosyl-L-threonine at 997, O-fucosyl-L-threonine at 1035, O-fucosyl-L-threonine at 1159, O-fucosyl-L-threonine at 1197, O-fucosyl-L-threonine at 1243, O-fucosyl-L-threonine at 1362, O-fucosyl-L-threonine at 1402, O-glucosyl-L-serine at 146, O-glucosyl-L-serine at 378, O-glucosyl-L-serine at 458, O-glucosyl-L-serine at 496, O-glucosyl-L-serine at 534, O-glucosyl-L-serine at 609, O-glucosyl-L-serine at 647, O-glucosyl-L-serine at 722, O-glucosyl-L-serine at 759, O-glucosyl-L-serine at 797, O-glucosyl-L-serine at 1027, O-glucosyl-L-serine at 1065, O-glucosyl-L-serine at 1189, O-glucosyl-L-serine at 1273, O-fucosyl-L-threonine
  Glc,GlcNAc-Fuc-Pre-NOTCH2: with O-fucosyl-L-threonine at 78, O-fucosyl-L-threonine at 120, O-fucosyl-L-threonine at 158, O-fucosyl-L-threonine at 197, O-fucosyl-L-threonine at 235, O-fucosyl-L-threonine at 314, O-fucosyl-L-threonine at 352, O-fucosyl-L-threonine at 470, O-fucosyl-L-threonine at 696, O-fucosyl-L-threonine at 771, O-fucosyl-L-threonine at 809, O-fucosyl-L-serine at 925, O-fucosyl-L-threonine at 963, O-fucosyl-L-threonine at 1001, O-fucosyl-L-threonine at 1039, O-fucosyl-L-threonine at 1077, O-fucosyl-L-threonine at 1163, O-fucosyl-L-threonine at 1201, O-fucosyl-L-threonine at 1318, O-glucosyl-L-serine at 150, O-glucosyl-L-serine at 381, O-glucosyl-L-serine at 462, O-glucosyl-L-serine at 500, O-glucosyl-L-serine at 538, O-glucosyl-L-serine at 613, O-glucosyl-L-serine at 651, O-glucosyl-L-serine at 688, O-glucosyl-L-serine at 726, O-glucosyl-L-serine at 763, O-glucosyl-L-serine at 801, O-glucosyl-L-serine at 879, O-glucosyl-L-serine at 955, O-glucosyl-L-serine at 1031, O-glucosyl-L-serine at 1155, O-glucosyl-L-serine at 1270, O-fucosyl-L-threonine
  Glc,GlcNAc-Fuc-Pre-NOTCH3: with O-fucosyl-L-threonine at 173, O-fucosyl-L-threonine at 211, O-fucosyl-L-threonine at 250, O-fucosyl-L-threonine at 290, O-fucosyl-L-threonine at 328, O-fucosyl-L-threonine at 445, O-fucosyl-L-serine at 671, O-fucosyl-L-threonine at 748, O-fucosyl-L-serine at 863, O-fucosyl-L-threonine at 938, O-fucosyl-L-threonine at 1098, O-fucosyl-L-serine at 1136, O-fucosyl-L-threonine at 1181, O-fucosyl-L-serine at 1349, O-glucosyl-L-serine at 84, O-glucosyl-L-serine at 125, O-glucosyl-L-serine at 357, O-glucosyl-L-serine at 437, O-glucosyl-L-serine at 475, O-glucosyl-L-serine at 513, O-glucosyl-L-serine at 588, O-glucosyl-L-serine at 626, O-glucosyl-L-serine at 663, O-glucosyl-L-serine at 740, O-glucosyl-L-serine at 893, O-glucosyl-L-serine at 968, O-glucosyl-L-serine at 1128, O-glucosyl-L-serine at 1252, O-fucosyl-L-threonine
  Glc,GlcNAc-Fuc-Pre-NOTCH4: with O-fucosyl-L-threonine at 40, O-fucosyl-L-serine at 79, O-fucosyl-L-serine at 210, O-fucosyl-L-threonine at 248, O-fucosyl-L-threonine at 290, O-fucosyl-L-threonine at 331, O-fucosyl-L-threonine at 369, O-fucosyl-L-serine at 451, O-fucosyl-L-threonine at 489, O-fucosyl-L-serine at 603, O-fucosyl-L-threonine at 705, O-fucosyl-L-serine at 743, O-fucosyl-L-threonine at 781, O-fucosyl-L-threonine at 820, O-fucosyl-L-threonine at 944, O-fucosyl-L-threonine at 982, O-fucosyl-L-threonine at 1060, O-fucosyl-L-serine at 1145, O-glucosyl-L-serine at 481, O-glucosyl-L-serine at 519, O-glucosyl-L-serine at 557, O-glucosyl-L-serine at 595, O-glucosyl-L-serine at 697, O-glucosyl-L-serine at 735, O-glucosyl-L-serine at 974, O-glucosyl-L-serine at 1052, O-fucosyl-L-threonine
  Fringe family = any of LFNG, MFNG, RFNG
References, PMID: 9207795, 9187150, 10935626, 21097675, 10935637
Leads to: step 3

Step 3. Galactosylation of Pre-NOTCH
Beta-1,4-galactosyltransferase 1 (B4GALT1) is a Golgi membrane enzyme responsible for galactosylation of N-acetylglucosaminyl group added by fringe enzymes to O-linked fucosyl residues on NOTCH. This results in formation of trisaccharide chains on NOTCH (Gal-beta1,4-GlcNAc-beta1,3-fucitol), and is a necessary step for fringe-mediated modulation of NOTCH signaling.
Equation: UDP-Gal [Golgi lumen] + Glc,GlcNAc-Fuc-Pre-NOTCH [Golgi membrane] -> UDP [Golgi lumen] + Glc,Gal-GlcNAc-Fuc-Pre-NOTCH [Golgi membrane]
Catalysed by: B4GALT1 homodimer [Golgi membrane], beta-N-acetylglucosaminylglycopeptide beta-1,4-galactosyltransferase activity (EC 2.4.1.38)
Where:
  UDP-Gal = UDP-alpha-D-galactose(2-)
  Glc,Gal-GlcNAc-Fuc-Pre-NOTCH = any of Glc,Gal-GlcNAc-Fuc-Pre-NOTCH1, Glc,Gal-GlcNAc-Fuc-Pre-NOTCH2, Glc,Gal-GlcNAc-Fuc-Pre-NOTCH3, Glc,Gal-GlcNAc-Fuc-Pre-NOTCH4
  Glc,Gal-GlcNAc-Fuc-Pre-NOTCH1: with O-fucosyl-L-threonine at 73, O-fucosyl-L-threonine at 116, O-fucosyl-L-threonine at 232, O-fucosyl-L-threonine at 311, O-fucosyl-L-threonine at 349, O-fucosyl-L-threonine at 466, O-fucosyl-L-threonine at 617, O-fucosyl-L-threonine at 692, O-fucosyl-L-threonine at 767, O-fucosyl-L-threonine at 805, O-fucosyl-L-serine at 883, O-fucosyl-L-serine at 921, O-fucosyl-L-threonine at 997, O-fucosyl-L-threonine at 1035, O-fucosyl-L-threonine at 1159, O-fucosyl-L-threonine at 1197, O-fucosyl-L-threonine at 1243, O-fucosyl-L-threonine at 1362, O-fucosyl-L-threonine at 1402, O-glucosyl-L-serine at 146, O-glucosyl-L-serine at 378, O-glucosyl-L-serine at 458, O-glucosyl-L-serine at 496, O-glucosyl-L-serine at 534, O-glucosyl-L-serine at 609, O-glucosyl-L-serine at 647, O-glucosyl-L-serine at 722, O-glucosyl-L-serine at 759, O-glucosyl-L-serine at 797, O-glucosyl-L-serine at 1027, O-glucosyl-L-serine at 1065, O-glucosyl-L-serine at 1189, O-glucosyl-L-serine at 1273, O-fucosyl-L-threonine
  Glc,Gal-GlcNAc-Fuc-Pre-NOTCH2: with O-fucosyl-L-threonine at 78, O-fucosyl-L-threonine at 120, O-fucosyl-L-threonine at 158, O-fucosyl-L-threonine at 197, O-fucosyl-L-threonine at 235, O-fucosyl-L-threonine at 314, O-fucosyl-L-threonine at 352, O-fucosyl-L-threonine at 470, O-fucosyl-L-threonine at 696, O-fucosyl-L-threonine at 771, O-fucosyl-L-threonine at 809, O-fucosyl-L-serine at 925, O-fucosyl-L-threonine at 963, O-fucosyl-L-threonine at 1001, O-fucosyl-L-threonine at 1039, O-fucosyl-L-threonine at 1077, O-fucosyl-L-threonine at 1163, O-fucosyl-L-threonine at 1201, O-fucosyl-L-threonine at 1318, O-glucosyl-L-serine at 150, O-glucosyl-L-serine at 381, O-glucosyl-L-serine at 462, O-glucosyl-L-serine at 500, O-glucosyl-L-serine at 538, O-glucosyl-L-serine at 613, O-glucosyl-L-serine at 651, O-glucosyl-L-serine at 688, O-glucosyl-L-serine at 726, O-glucosyl-L-serine at 763, O-glucosyl-L-serine at 801, O-glucosyl-L-serine at 879, O-glucosyl-L-serine at 955, O-glucosyl-L-serine at 1031, O-glucosyl-L-serine at 1155, O-glucosyl-L-serine at 1270, O-fucosyl-L-threonine
  Glc,Gal-GlcNAc-Fuc-Pre-NOTCH3: with O-fucosyl-L-threonine at 173, O-fucosyl-L-threonine at 211, O-fucosyl-L-threonine at 250, O-fucosyl-L-threonine at 290, O-fucosyl-L-threonine at 328, O-fucosyl-L-threonine at 445, O-fucosyl-L-serine at 671, O-fucosyl-L-threonine at 748, O-fucosyl-L-serine at 863, O-fucosyl-L-threonine at 938, O-fucosyl-L-threonine at 1098, O-fucosyl-L-serine at 1136, O-fucosyl-L-threonine at 1181, O-fucosyl-L-serine at 1349, O-glucosyl-L-serine at 84, O-glucosyl-L-serine at 125, O-glucosyl-L-serine at 357, O-glucosyl-L-serine at 437, O-glucosyl-L-serine at 475, O-glucosyl-L-serine at 513, O-glucosyl-L-serine at 588, O-glucosyl-L-serine at 626, O-glucosyl-L-serine at 663, O-glucosyl-L-serine at 740, O-glucosyl-L-serine at 893, O-glucosyl-L-serine at 968, O-glucosyl-L-serine at 1128, O-glucosyl-L-serine at 1252, O-fucosyl-L-threonine
  Glc,Gal-GlcNAc-Fuc-Pre-NOTCH4: with O-fucosyl-L-threonine at 40, O-fucosyl-L-serine at 79, O-fucosyl-L-serine at 210, O-fucosyl-L-threonine at 248, O-fucosyl-L-threonine at 290, O-fucosyl-L-threonine at 331, O-fucosyl-L-threonine at 369, O-fucosyl-L-serine at 451, O-fucosyl-L-threonine at 489, O-fucosyl-L-serine at 603, O-fucosyl-L-threonine at 705, O-fucosyl-L-serine at 743, O-fucosyl-L-threonine at 781, O-fucosyl-L-threonine at 820, O-fucosyl-L-threonine at 944, O-fucosyl-L-threonine at 982, O-fucosyl-L-threonine at 1060, O-fucosyl-L-serine at 1145, O-glucosyl-L-serine at 481, O-glucosyl-L-serine at 519, O-glucosyl-L-serine at 557, O-glucosyl-L-serine at 595, O-glucosyl-L-serine at 697, O-glucosyl-L-serine at 735, O-glucosyl-L-serine at 974, O-glucosyl-L-serine at 1052, O-fucosyl-L-threonine
  B4GALT1 homodimer = complex of 2 B4GALT1:Mn2+
  B4GALT1:Mn2+ = complex of B4GALT1, Mn2+
References, PMID: 11707585, 10935626
Leads to: step 4

Step 4. Sialylation of Pre-NOTCH
Mature fringe-modified NOTCH usually has a tetrasaccharide attached to conserved fucosylated serine and threonine residues in EGF repeats. The chemical structure of these tetrasaccharides is Sia-alpha2,3-Gal-beta1,4-GlcNAc-beta1,3-fucitol (Moloney et al. 2000). The identity of sialyltransferase(s) that add sialic acid to galactose remains unknown in this context. Based on the type of chemical bonds in the tetrasaccharide, there are three known Golgi membrane sialyltransferases that could perform this function: ST3GAL3, ST3GAL4, ST3GAL6 (Harduin-Lepers et al. 2001).
Equation: CMP-Neu5Ac [Golgi lumen] + Glc,Gal-GlcNAc-Fuc-Pre-NOTCH [Golgi membrane] -> CMP [Golgi lumen] + Glc,Sia-Gal-GlcNAc-Fuc-Pre-NOTCH [Golgi membrane]
Catalysed by: ST3GAL3/4/6 [Golgi membrane], beta-galactoside (CMP) alpha-2,3-sialyltransferase activity (EC 2.4.3.4)
Where:
  CMP-Neu5Ac = CMP-N-acetyl-beta-neuraminate(2-)
  CMP = cytidine 5'-monophosphate(2-)
  Glc,Sia-Gal-GlcNAc-Fuc-Pre-NOTCH = any of Glc,Sia-Gal-GlcNAc-Fuc-Pre-NOTCH1, Glc,Sia-Gal-GlcNAc-Fuc-Pre-NOTCH2, Glc,Sia-Gal-GlcNAc-Fuc-Pre-NOTCH3, Glc,Sia-Gal-GlcNAc-Fuc-Pre-NOTCH4
  Glc,Sia-Gal-GlcNAc-Fuc-Pre-NOTCH1: with O-fucosyl-L-threonine at 73, O-fucosyl-L-threonine at 116, O-fucosyl-L-threonine at 232, O-fucosyl-L-threonine at 311, O-fucosyl-L-threonine at 349, O-fucosyl-L-threonine at 466, O-fucosyl-L-threonine at 617, O-fucosyl-L-threonine at 692, O-fucosyl-L-threonine at 767, O-fucosyl-L-threonine at 805, O-fucosyl-L-serine at 883, O-fucosyl-L-serine at 921, O-fucosyl-L-threonine at 997, O-fucosyl-L-threonine at 1035, O-fucosyl-L-threonine at 1159, O-fucosyl-L-threonine at 1197, O-fucosyl-L-threonine at 1243, O-fucosyl-L-threonine at 1362, O-fucosyl-L-threonine at 1402, O-glucosyl-L-serine at 146, O-glucosyl-L-serine at 378, O-glucosyl-L-serine at 458, O-glucosyl-L-serine at 496, O-glucosyl-L-serine at 534, O-glucosyl-L-serine at 609, O-glucosyl-L-serine at 647, O-glucosyl-L-serine at 722, O-glucosyl-L-serine at 759, O-glucosyl-L-serine at 797, O-glucosyl-L-serine at 1027, O-glucosyl-L-serine at 1065, O-glucosyl-L-serine at 1189, O-glucosyl-L-serine at 1273, O-fucosyl-L-threonine
  Glc,Sia-Gal-GlcNAc-Fuc-Pre-NOTCH2: with O-fucosyl-L-threonine at 78, O-fucosyl-L-threonine at 120, O-fucosyl-L-threonine at 158, O-fucosyl-L-threonine at 197, O-fucosyl-L-threonine at 235, O-fucosyl-L-threonine at 314, O-fucosyl-L-threonine at 352, O-fucosyl-L-threonine at 470, O-fucosyl-L-threonine at 696, O-fucosyl-L-threonine at 771, O-fucosyl-L-threonine at 809, O-fucosyl-L-serine at 925, O-fucosyl-L-threonine at 963, O-fucosyl-L-threonine at 1001, O-fucosyl-L-threonine at 1039, O-fucosyl-L-threonine at 1077, O-fucosyl-L-threonine at 1163, O-fucosyl-L-threonine at 1201, O-fucosyl-L-threonine at 1318, O-glucosyl-L-serine at 150, O-glucosyl-L-serine at 381, O-glucosyl-L-serine at 462, O-glucosyl-L-serine at 500, O-glucosyl-L-serine at 538, O-glucosyl-L-serine at 613, O-glucosyl-L-serine at 651, O-glucosyl-L-serine at 688, O-glucosyl-L-serine at 726, O-glucosyl-L-serine at 763, O-glucosyl-L-serine at 801, O-glucosyl-L-serine at 879, O-glucosyl-L-serine at 955, O-glucosyl-L-serine at 1031, O-glucosyl-L-serine at 1155, O-glucosyl-L-serine at 1270, O-fucosyl-L-threonine
  Glc,Sia-Gal-GlcNAc-Fuc-Pre-NOTCH3: with O-fucosyl-L-threonine at 173, O-fucosyl-L-threonine at 211, O-fucosyl-L-threonine at 250, O-fucosyl-L-threonine at 290, O-fucosyl-L-threonine at 328, O-fucosyl-L-threonine at 445, O-fucosyl-L-serine at 671, O-fucosyl-L-threonine at 748, O-fucosyl-L-serine at 863, O-fucosyl-L-threonine at 938, O-fucosyl-L-threonine at 1098, O-fucosyl-L-serine at 1136, O-fucosyl-L-threonine at 1181, O-fucosyl-L-serine at 1349, O-glucosyl-L-serine at 84, O-glucosyl-L-serine at 125, O-glucosyl-L-serine at 357, O-glucosyl-L-serine at 437, O-glucosyl-L-serine at 475, O-glucosyl-L-serine at 513, O-glucosyl-L-serine at 588, O-glucosyl-L-serine at 626, O-glucosyl-L-serine at 663, O-glucosyl-L-serine at 740, O-glucosyl-L-serine at 893, O-glucosyl-L-serine at 968, O-glucosyl-L-serine at 1128, O-glucosyl-L-serine at 1252, O-fucosyl-L-threonine
  Glc,Sia-Gal-GlcNAc-Fuc-Pre-NOTCH4: with O-fucosyl-L-threonine at 40, O-fucosyl-L-serine at 79, O-fucosyl-L-serine at 210, O-fucosyl-L-threonine at 248, O-fucosyl-L-threonine at 290, O-fucosyl-L-threonine at 331, O-fucosyl-L-threonine at 369, O-fucosyl-L-serine at 451, O-fucosyl-L-threonine at 489, O-fucosyl-L-serine at 603, O-fucosyl-L-threonine at 705, O-fucosyl-L-serine at 743, O-fucosyl-L-threonine at 781, O-fucosyl-L-threonine at 820, O-fucosyl-L-threonine at 944, O-fucosyl-L-threonine at 982, O-fucosyl-L-threonine at 1060, O-fucosyl-L-serine at 1145, O-glucosyl-L-serine at 481, O-glucosyl-L-serine at 519, O-glucosyl-L-serine at 557, O-glucosyl-L-serine at 595, O-glucosyl-L-serine at 697, O-glucosyl-L-serine at 735, O-glucosyl-L-serine at 974, O-glucosyl-L-serine at 1052, O-fucosyl-L-threonine
  ST3GAL3/4/6 = any of ST3GAL3, ST3GAL4, ST3GAL6
References, PMID: 10935626, 11530204
Leads to: step 5

Step 5. Fringe-modified Pre-NOTCH is cleaved by FURIN
Cleavage of fringe-modified NOTCH by FURIN has not been examined directly, but since mature, plasma membrane-anchored NOTCH receptors are typically cleaved by FURIN (Blaumueller et al. 1997) and fringe-modified NOTCH functions at the cell surface (Moloney et al. 2000), it is expected that fringe-modified NOTCH is processed by FURIN cleavage. The exact order of fringe-mediated glycosylation and FURIN cleavage has not been experimentally established, but since FURIN localizes to the trans-Golgi network -TGN (Teuchert et al. 1999), while fringe has not been associated with TGN, it is likely that modification of NOTCH by fringe enzymes precedes FURIN-mediated cleavage.
Equation: Glc,Sia-Gal-GlcNAc-Fuc-Pre-NOTCH -> FRINGE-modified NOTCH
Takes place in: Golgi membrane
Catalysed by: Furin, serine-type endopeptidase activity (EC 3.4.21.-)
Where:
  FRINGE-modified NOTCH = any of Sia-Gal-GlcNAc-NOTCH1, FRINGE-modified NOTCH2, FRINGE-modified NOTCH3, FRINGE-modified NOTCH4
  Sia-Gal-GlcNAc-NOTCH1 = complex of FRINGE-modified NOTCH1 Extracellular Fragment (NECD1), NOTCH1(1665-2555)
  FRINGE-modified NOTCH1 Extracellular Fragment (NECD1): with O-fucosyl-L-threonine at 73, O-fucosyl-L-threonine at 116, O-fucosyl-L-threonine at 232, O-fucosyl-L-threonine at 311, O-fucosyl-L-threonine at 349, O-fucosyl-L-threonine at 466, O-fucosyl-L-threonine at 617, O-fucosyl-L-threonine at 692, O-fucosyl-L-threonine at 767, O-fucosyl-L-threonine at 805, O-fucosyl-L-serine at 883, O-fucosyl-L-serine at 921, O-fucosyl-L-threonine at 997, O-fucosyl-L-threonine at 1035, O-fucosyl-L-threonine at 1159, O-fucosyl-L-threonine at 1197, O-fucosyl-L-threonine at 1243, O-fucosyl-L-threonine at 1362, O-fucosyl-L-threonine at 1402, O-glucosyl-L-serine at 146, O-glucosyl-L-serine at 378, O-glucosyl-L-serine at 458, O-glucosyl-L-serine at 496, O-glucosyl-L-serine at 534, O-glucosyl-L-serine at 609, O-glucosyl-L-serine at 647, O-glucosyl-L-serine at 722, O-glucosyl-L-serine at 759, O-glucosyl-L-serine at 797, O-glucosyl-L-serine at 1027, O-glucosyl-L-serine at 1065, O-glucosyl-L-serine at 1189, O-glucosyl-L-serine at 1273, O-fucosyl-L-threonine
  FRINGE-modified NOTCH2 = complex of FRINGE-modified NOTCH2 extracellular fragment (NECD2), NOTCH2(1582-2471)
  FRINGE-modified NOTCH2 extracellular fragment (NECD2): with O-fucosyl-L-threonine at 78, O-fucosyl-L-threonine at 120, O-fucosyl-L-threonine at 158, O-fucosyl-L-threonine at 197, O-fucosyl-L-threonine at 235, O-fucosyl-L-threonine at 314, O-fucosyl-L-threonine at 352, O-fucosyl-L-threonine at 470, O-fucosyl-L-threonine at 696, O-fucosyl-L-threonine at 771, O-fucosyl-L-threonine at 809, O-fucosyl-L-serine at 925, O-fucosyl-L-threonine at 963, O-fucosyl-L-threonine at 1001, O-fucosyl-L-threonine at 1039, O-fucosyl-L-threonine at 1077, O-fucosyl-L-threonine at 1163, O-fucosyl-L-threonine at 1201, O-fucosyl-L-threonine at 1318, O-glucosyl-L-serine at 150, O-glucosyl-L-serine at 381, O-glucosyl-L-serine at 462, O-glucosyl-L-serine at 500, O-glucosyl-L-serine at 538, O-glucosyl-L-serine at 613, O-glucosyl-L-serine at 651, O-glucosyl-L-serine at 688, O-glucosyl-L-serine at 726, O-glucosyl-L-serine at 763, O-glucosyl-L-serine at 801, O-glucosyl-L-serine at 879, O-glucosyl-L-serine at 955, O-glucosyl-L-serine at 1031, O-glucosyl-L-serine at 1155, O-glucosyl-L-serine at 1270, O-fucosyl-L-threonine
  FRINGE-modified NOTCH3 = complex of NOTCH3(1572-2321), FRINGE-modified NOTCH3 Extracellular fragment (NECD3)
  FRINGE-modified NOTCH3 Extracellular fragment (NECD3): with O-fucosyl-L-threonine at 173, O-fucosyl-L-threonine at 211, O-fucosyl-L-threonine at 250, O-fucosyl-L-threonine at 290, O-fucosyl-L-threonine at 328, O-fucosyl-L-threonine at 445, O-fucosyl-L-serine at 671, O-fucosyl-L-threonine at 748, O-fucosyl-L-serine at 863, O-fucosyl-L-threonine at 938, O-fucosyl-L-threonine at 1098, O-fucosyl-L-serine at 1136, O-fucosyl-L-threonine at 1181, O-fucosyl-L-serine at 1349, O-glucosyl-L-serine at 84, O-glucosyl-L-serine at 125, O-glucosyl-L-serine at 357, O-glucosyl-L-serine at 437, O-glucosyl-L-serine at 475, O-glucosyl-L-serine at 513, O-glucosyl-L-serine at 588, O-glucosyl-L-serine at 626, O-glucosyl-L-serine at 663, O-glucosyl-L-serine at 740, O-glucosyl-L-serine at 893, O-glucosyl-L-serine at 968, O-glucosyl-L-serine at 1128, O-glucosyl-L-serine at 1252, O-fucosyl-L-threonine
  FRINGE-modified NOTCH4 = complex of FRINGE-modified NOTCH4 Extracellular fragment (NECD4), NOTCH4(1337-2003)
  FRINGE-modified NOTCH4 Extracellular fragment (NECD4): with O-fucosyl-L-threonine at 40, O-fucosyl-L-serine at 79, O-fucosyl-L-serine at 210, O-fucosyl-L-threonine at 248, O-fucosyl-L-threonine at 290, O-fucosyl-L-threonine at 331, O-fucosyl-L-threonine at 369, O-fucosyl-L-serine at 451, O-fucosyl-L-threonine at 489, O-fucosyl-L-serine at 603, O-fucosyl-L-threonine at 705, O-fucosyl-L-serine at 743, O-fucosyl-L-threonine at 781, O-fucosyl-L-threonine at 820, O-fucosyl-L-threonine at 944, O-fucosyl-L-threonine at 982, O-fucosyl-L-threonine at 1060, O-fucosyl-L-serine at 1145, O-glucosyl-L-serine at 481, O-glucosyl-L-serine at 519, O-glucosyl-L-serine at 557, O-glucosyl-L-serine at 595, O-glucosyl-L-serine at 697, O-glucosyl-L-serine at 735, O-glucosyl-L-serine at 974, O-glucosyl-L-serine at 1052, O-fucosyl-L-threonine
References, PMID: 10935626, 9244302, 10075724
Leads to: step 6

Step 6. Transport of fringe-modified NOTCH to plasma membrane
Fringe-modified NOTCH functions at the plasma membrane. The transport of fringe-modified NOTCH to the plasma membrane from Golgi has not been studied directly, but is assumed to share properties of transport of mature NOTCH receptors that are not modified by fringe.
Equation: FRINGE-modified NOTCH [Golgi membrane] -> Fringe-modified NOTCH [plasma membrane]
Negative regulators: TMED2 [endoplasmic reticulum-Golgi intermediate compartment membrane]
Where:
  Fringe-modified NOTCH = any of Fringe-modified NOTCH1, Fringe-modified NOTCH2, Fringe-modified NOTCH3, Fringe-modified NOTCH4
  Fringe-modified NOTCH1 = complex of NOTCH1(1665-2555), FRINGE-modified NOTCH1 Extracellular Fragment (NECD1)
  Fringe-modified NOTCH2 = complex of NOTCH2(1582-2471), FRINGE-modified NOTCH2 Extracellular Fragment (NECD2)
  FRINGE-modified NOTCH2 Extracellular Fragment (NECD2): with O-fucosyl-L-threonine at 78, O-fucosyl-L-threonine at 120, O-fucosyl-L-threonine at 158, O-fucosyl-L-threonine at 197, O-fucosyl-L-threonine at 235, O-fucosyl-L-threonine at 314, O-fucosyl-L-threonine at 352, O-fucosyl-L-threonine at 470, O-fucosyl-L-threonine at 696, O-fucosyl-L-threonine at 771, O-fucosyl-L-threonine at 809, O-fucosyl-L-serine at 925, O-fucosyl-L-threonine at 963, O-fucosyl-L-threonine at 1001, O-fucosyl-L-threonine at 1039, O-fucosyl-L-threonine at 1077, O-fucosyl-L-threonine at 1163, O-fucosyl-L-threonine at 1201, O-fucosyl-L-threonine at 1318, O-glucosyl-L-serine at 150, O-glucosyl-L-serine at 381, O-glucosyl-L-serine at 462, O-glucosyl-L-serine at 500, O-glucosyl-L-serine at 538, O-glucosyl-L-serine at 613, O-glucosyl-L-serine at 651, O-glucosyl-L-serine at 688, O-glucosyl-L-serine at 726, O-glucosyl-L-serine at 763, O-glucosyl-L-serine at 801, O-glucosyl-L-serine at 879, O-glucosyl-L-serine at 955, O-glucosyl-L-serine at 1031, O-glucosyl-L-serine at 1155, O-glucosyl-L-serine at 1270, O-fucosyl-L-threonine
  Fringe-modified NOTCH3 = complex of NOTCH3(1572-2321), FRINGE-modified NOTCH3 Extracellular Fragment (NECD3)
  FRINGE-modified NOTCH3 Extracellular Fragment (NECD3): with O-fucosyl-L-threonine at 173, O-fucosyl-L-threonine at 211, O-fucosyl-L-threonine at 250, O-fucosyl-L-threonine at 290, O-fucosyl-L-threonine at 328, O-fucosyl-L-threonine at 445, O-fucosyl-L-serine at 671, O-fucosyl-L-threonine at 748, O-fucosyl-L-serine at 863, O-fucosyl-L-threonine at 938, O-fucosyl-L-threonine at 1098, O-fucosyl-L-serine at 1136, O-fucosyl-L-threonine at 1181, O-fucosyl-L-serine at 1349, O-glucosyl-L-serine at 84, O-glucosyl-L-serine at 125, O-glucosyl-L-serine at 357, O-glucosyl-L-serine at 437, O-glucosyl-L-serine at 475, O-glucosyl-L-serine at 513, O-glucosyl-L-serine at 588, O-glucosyl-L-serine at 626, O-glucosyl-L-serine at 663, O-glucosyl-L-serine at 740, O-glucosyl-L-serine at 893, O-glucosyl-L-serine at 968, O-glucosyl-L-serine at 1128, O-glucosyl-L-serine at 1252, O-fucosyl-L-threonine
  Fringe-modified NOTCH4 = complex of FRINGE-modified NOTCH4 Extracellular Fragment (NECD4), NOTCH4(1337-2003)
  FRINGE-modified NOTCH4 Extracellular Fragment (NECD4): with O-fucosyl-L-threonine at 40, O-fucosyl-L-serine at 79, O-fucosyl-L-serine at 210, O-fucosyl-L-threonine at 248, O-fucosyl-L-threonine at 290, O-fucosyl-L-threonine at 331, O-fucosyl-L-threonine at 369, O-fucosyl-L-serine at 451, O-fucosyl-L-threonine at 489, O-fucosyl-L-serine at 603, O-fucosyl-L-threonine at 705, O-fucosyl-L-serine at 743, O-fucosyl-L-threonine at 781, O-fucosyl-L-threonine at 820, O-fucosyl-L-threonine at 944, O-fucosyl-L-threonine at 982, O-fucosyl-L-threonine at 1060, O-fucosyl-L-serine at 1145, O-glucosyl-L-serine at 481, O-glucosyl-L-serine at 519, O-glucosyl-L-serine at 557, O-glucosyl-L-serine at 595, O-glucosyl-L-serine at 697, O-glucosyl-L-serine at 735, O-glucosyl-L-serine at 974, O-glucosyl-L-serine at 1052, O-fucosyl-L-threonine
References, PMID: 10935626
Leads on, in another pathway, to: NOTCH1 binds DLL1 (in Activated NOTCH1 Transmits Signal to the Nucleus); JAG1 binds NOTCH2 (in NOTCH2 Activation and Transmission of Signal to the Nucleus); NOTCH1 binds DLL4 (in Activated NOTCH1 Transmits Signal to the Nucleus); NOTCH1 associates with negative regulators NUMB and ITCH (in Activated NOTCH1 Transmits Signal to the Nucleus); DLL1 binds NOTCH2 (in NOTCH2 Activation and Transmission of Signal to the Nucleus)

Step 7. NOTCH precursor cleaved to form mature NOTCH
The NOTCH receptor is synthesized as a precursor polypeptide (approx. 300 kDa) associated with the endoplasmic reticulum membrane. The mature NOTCH receptor is produced by proteolytic cleavage to form a heterodimer. The enzyme responsible is a furin-like convertase which cleaves the full-length precursor into a transmembrane fragment (NTM) of approximate size 110 kDa and an extracellular fragment (NEC) of approximate size 180 kDa. The mature NOTCH receptor is reassembled as a heterodimer (Blaumueller et al. 1997, Logeat et al. 1998). Both disulfide bonds and calcium-mediated ionic interactions stabilize the heterodimer (Rand et al. 2000, Gordon et al. 2009). This process takes place in the trans-Golgi network . Mammalian NOTCH is predominantly presented as a heterodimer on the cell surface. Although FURIN-mediated cleavage is evolutionarily conserved, it may not be mandatory for Drosophila Notch function (Kidd et al. 2002).
Equation: Glc,Fuc-Pre-NOTCH -> NOTCH
Takes place in: Golgi membrane
Catalysed by: Furin, serine-type endopeptidase activity (EC 3.4.21.-)
Where:
  NOTCH = any of NTM1:NEC1 heterodimer, NTM2:NEC2 heterodimer, NTM3:NEC3 heterodimer, NTM4:NEC4 heterodimer
  NTM1:NEC1 heterodimer = complex of NOTCH1 Extracellular fragment (NECD1) {O-fucosyl-L-threonine at 73, O-fucosyl-L-threonine at 116, O-fucosyl-L-threonine at 232, O-fucosyl-L-threonine at 311, O-fucosyl-L-threonine at 349, O-fucosyl-L-threonine at 466, O-fucosyl-L-threonine at 617, O-fucosyl-L-threonine at 692, O-fucosyl-L-threonine at 767, O-fucosyl-L-threonine at 805, O-fucosyl-L-serine at 883, O-fucosyl-L-serine at 921, O-fucosyl-L-threonine at 997, O-fucosyl-L-threonine at 1035, O-fucosyl-L-threonine at 1159, O-fucosyl-L-threonine at 1197, O-fucosyl-L-threonine at 1243, O-fucosyl-L-threonine at 1362, O-fucosyl-L-threonine at 1402, O-glucosyl-L-serine at 146, O-glucosyl-L-serine at 378, O-glucosyl-L-serine at 458, O-glucosyl-L-serine at 496, O-glucosyl-L-serine at 534, O-glucosyl-L-serine at 609, O-glucosyl-L-serine at 647, O-glucosyl-L-serine at 722, O-glucosyl-L-serine at 759, O-glucosyl-L-serine at 797, O-glucosyl-L-serine at 1027, O-glucosyl-L-serine at 1065, O-glucosyl-L-serine at 1189, O-glucosyl-L-serine at 1273}, NOTCH1(1665-2555)
  NTM2:NEC2 heterodimer = complex of 18xFucT-16xGlcS-FucS-NOTCH2(26-1581), NOTCH2(1582-2471)
  18xFucT-16xGlcS-FucS-NOTCH2(26-1581): with O-fucosyl-L-threonine at 78, O-fucosyl-L-threonine at 120, O-fucosyl-L-threonine at 158, O-fucosyl-L-threonine at 197, O-fucosyl-L-threonine at 235, O-fucosyl-L-threonine at 314, O-fucosyl-L-threonine at 352, O-fucosyl-L-threonine at 470, O-fucosyl-L-threonine at 696, O-fucosyl-L-threonine at 771, O-fucosyl-L-threonine at 809, O-fucosyl-L-serine at 925, O-fucosyl-L-threonine at 963, O-fucosyl-L-threonine at 1001, O-fucosyl-L-threonine at 1039, O-fucosyl-L-threonine at 1077, O-fucosyl-L-threonine at 1163, O-fucosyl-L-threonine at 1201, O-fucosyl-L-threonine at 1318, O-glucosyl-L-serine at 150, O-glucosyl-L-serine at 381, O-glucosyl-L-serine at 462, O-glucosyl-L-serine at 500, O-glucosyl-L-serine at 538, O-glucosyl-L-serine at 613, O-glucosyl-L-serine at 651, O-glucosyl-L-serine at 688, O-glucosyl-L-serine at 726, O-glucosyl-L-serine at 763, O-glucosyl-L-serine at 801, O-glucosyl-L-serine at 879, O-glucosyl-L-serine at 955, O-glucosyl-L-serine at 1031, O-glucosyl-L-serine at 1155, O-glucosyl-L-serine at 1270
  NTM3:NEC3 heterodimer = complex of NOTCH3 Extracellular fragment (NECD3), NOTCH3(1572-2321)
  NOTCH3 Extracellular fragment (NECD3): with O-fucosyl-L-threonine at 173, O-fucosyl-L-threonine at 211, O-fucosyl-L-threonine at 250, O-fucosyl-L-threonine at 290, O-fucosyl-L-threonine at 328, O-fucosyl-L-threonine at 445, O-fucosyl-L-serine at 671, O-fucosyl-L-threonine at 748, O-fucosyl-L-serine at 863, O-fucosyl-L-threonine at 938, O-fucosyl-L-threonine at 1098, O-fucosyl-L-serine at 1136, O-fucosyl-L-threonine at 1181, O-fucosyl-L-serine at 1349, O-glucosyl-L-serine at 84, O-glucosyl-L-serine at 125, O-glucosyl-L-serine at 357, O-glucosyl-L-serine at 437, O-glucosyl-L-serine at 475, O-glucosyl-L-serine at 513, O-glucosyl-L-serine at 588, O-glucosyl-L-serine at 626, O-glucosyl-L-serine at 663, O-glucosyl-L-serine at 740, O-glucosyl-L-serine at 893, O-glucosyl-L-serine at 968, O-glucosyl-L-serine at 1128, O-glucosyl-L-serine at 1252
  NTM4:NEC4 heterodimer = complex of NOTCH4(1337-2003), 12xFucT-8xGlcS-6xFucS-NOTCH4(24-1336)
  12xFucT-8xGlcS-6xFucS-NOTCH4(24-1336): with O-fucosyl-L-threonine at 40, O-fucosyl-L-serine at 79, O-fucosyl-L-serine at 210, O-fucosyl-L-threonine at 248, O-fucosyl-L-threonine at 290, O-fucosyl-L-threonine at 331, O-fucosyl-L-threonine at 369, O-fucosyl-L-serine at 451, O-fucosyl-L-threonine at 489, O-fucosyl-L-serine at 603, O-fucosyl-L-threonine at 705, O-fucosyl-L-serine at 743, O-fucosyl-L-threonine at 781, O-fucosyl-L-threonine at 820, O-fucosyl-L-threonine at 944, O-fucosyl-L-threonine at 982, O-fucosyl-L-threonine at 1060, O-fucosyl-L-serine at 1145, O-glucosyl-L-serine at 481, O-glucosyl-L-serine at 519, O-glucosyl-L-serine at 557, O-glucosyl-L-serine at 595, O-glucosyl-L-serine at 697, O-glucosyl-L-serine at 735, O-glucosyl-L-serine at 974, O-glucosyl-L-serine at 1052
References, PMID: 9653148, 12049766, 19701457, 10669757, 9244302, 9727485
Leads to: step 8

Step 8. Mature NOTCH heterodimer traffics to the plasma membrane
Mature NOTCH translocates from the Golgi to plasma membrane. In Caenorhabditis elegans, a Golgi membrane protein sel-9, a homolog of mammalian TMED2, acts as a quality controller and prevents misfolded lin-12, a NOTCH homolog, to reach the cell surface.
Equation: NOTCH [Golgi membrane] -> NOTCH [plasma membrane]
Negative regulators: TMED2 [endoplasmic reticulum-Golgi intermediate compartment membrane]
References, PMID: 10366590, 11135303, 9244302
Leads on, in another pathway, to: DLL4 binds NOTCH2 (in NOTCH2 Activation and Transmission of Signal to the Nucleus); DTX binds NOTCH1 (in Activated NOTCH1 Transmits Signal to the Nucleus); JAG2 binds NOTCH2 (in NOTCH2 Activation and Transmission of Signal to the Nucleus); NOTCH1 binds DLL1 (in Activated NOTCH1 Transmits Signal to the Nucleus); NOTCH1 binds DLL/JAG ligand in cis (in Activated NOTCH1 Transmits Signal to the Nucleus); NOTCH1 binds DLK1 (in Activated NOTCH1 Transmits Signal to the Nucleus); JAG1 binds NOTCH2 (in NOTCH2 Activation and Transmission of Signal to the Nucleus); NOTCH1 binds DLL4 (in Activated NOTCH1 Transmits Signal to the Nucleus); NOTCH1 binds JAG1 (in Activated NOTCH1 Transmits Signal to the Nucleus); NOTCH1 binds JAG2 (in Activated NOTCH1 Transmits Signal to the Nucleus); NOTCH2 binds DLL/JAG ligand in cis (in NOTCH2 Activation and Transmission of Signal to the Nucleus); NOTCH1 associates with negative regulators NUMB and ITCH (in Activated NOTCH1 Transmits Signal to the Nucleus); DLL1 binds NOTCH2 (in NOTCH2 Activation and Transmission of Signal to the Nucleus); NOTCH3 binds DLL1 (in NOTCH3 Activation and Transmission of Signal to the Nucleus); NOTCH2 binds CNTN1 (in NOTCH2 Activation and Transmission of Signal to the Nucleus); NOTCH2 binds MDK (in NOTCH2 Activation and Transmission of Signal to the Nucleus)

Genes (18): ATP2A1, ATP2A2, ATP2A3, B4GALT1, FURIN, LFNG, MFNG, NOTCH1, NOTCH2, NOTCH3, NOTCH4, RAB6A, RFNG, SEL1L, ST3GAL3, ST3GAL4, ST3GAL6, TMED2